ATR2 (SGD:S000004892)
GO-CAM causal activity model. Organism: Saccharomyces cerevisiae S288C.

Annotated activities:
- ATR2 has borate efflux transmembrane transporter activity [PMID 21621519]
- ATR2 acts in borate transmembrane transport [PMID 21621519]
Other statements:
- ATR2 (located in cell periphery) [PMID 26928762]